PTK6 (protein tyrosine kinase 6)
Homo sapiens, iPTMnet

Substrates (phosphorylation sites) (17):
- STAT3 (signal transducer and activator of transcription 3): Y705 (neXtProt); Y705 (UniProt); PMID 19304789, 21741923, 12763138
- PXN (paxillin): Y118 (neXtProt); Y31 (neXtProt); Y118 (UniProt); Y31 (UniProt); PMID 15572663, 19304789, 11774284
- PTK6 (protein tyrosine kinase 6): Y342 (HPRD); Y447 (HPRD); Y342 (neXtProt); Y342 (SIGNOR); Y447 (SIGNOR); Y114 (UniProt); Y13 (UniProt); Y342 (UniProt); Y351 (UniProt); Y61 (UniProt); Y66 (UniProt); PMID 12121988, 17016520, 17389395, 11114724, 22231447
- ARHGAP35 (Rho GTPase activating protein 35): Y1105 (neXtProt); Y1105 (UniProt); PMID 18829532
- AKT1 (AKT serine/threonine kinase 1): Y315 (neXtProt); Y326 (neXtProt); Y315 (SIGNOR); Y326 (SIGNOR); PMID 20606012, 15994200
- EPS8 (EGFR pathway substrate 8, signaling adaptor): Y498 (SIGNOR); Y525 (SIGNOR); Y535 (SIGNOR); PMID 27738316, 28214294
- DOK1 (docking protein 1): Y362 (RLIMS-P); PMID 24523872
- KHDRBS1 (KH RNA binding domain containing, signal transduction associated 1): Y435 (HPRD); Y440 (HPRD); Y443 (HPRD); Y435 (neXtProt); Y440 (neXtProt); Y443 (neXtProt); Y435 (SIGNOR); Y440 (SIGNOR); Y443 (SIGNOR); Y435 (UniProt); Y440 (UniProt); Y443 (UniProt); PMID 16179349, 10913193, 19304789
- BCAR1 (BCAR1 scaffold protein, Cas family member): Y165 (neXtProt); Y224 (neXtProt); Y234 (neXtProt); Y249 (neXtProt); Y262 (neXtProt); Y267 (neXtProt); Y287 (neXtProt); Y306 (neXtProt); Y327 (neXtProt); Y362 (neXtProt); Y387 (neXtProt); Y664 (neXtProt); Y165 (SIGNOR); Y664 (SIGNOR); PMID 22084245
- ARAP1 (ArfGAP with RhoGAP domain, ankyrin repeat and PH domain 1): Y231 (neXtProt); Y231 (SIGNOR); PMID 20554524
- STAP2 (signal transducing adaptor family member 2): Y250 (neXtProt); Y250 (SIGNOR); Y250 (UniProt); PMID 19393627, 12540842
- ARHGAP5 (Rho GTPase activating protein 5): Y1109 (SIGNOR); PMID 18829532
- EGFR (epidermal growth factor receptor): Y869 (neXtProt); PMID 22231447
- STAT5A (signal transducer and activator of transcription 5A): Y694 (neXtProt); PMID 21205088
- PTK2 (protein tyrosine kinase 2): Y861 (neXtProt); PMID 23027128
- CTNNB1 (catenin beta 1): Y142 (neXtProt); Y331 (neXtProt); Y333 (neXtProt); Y64 (neXtProt); Y142 (UniProt); Y331 (UniProt); Y333 (UniProt); Y64 (UniProt); PMID 20026641, 12640114
- STAT5B (signal transducer and activator of transcription 5B): Y699 (neXtProt); Y699 (SIGNOR); Y699 (UniProt); PMID 21205088, 17997837, 12411494
